Left side:
- pyridine: CHEBI:16227; formula C5H5N, charge 0; SMILES c1ccncc1
- H2O2 [hydrogen peroxide]: CHEBI:16240; formula H2O2, charge 0; SMILES OO
Right side:
- pyridine N-oxide: CHEBI:29136; formula C5H5NO, charge 0; SMILES [O-][n+]1ccccc1
- H2O [water]: CHEBI:15377; formula H2O, charge 0; SMILES O
Reaction SMILES (left to right): C1=CC=NC=C1.[H]OO[H]>>[O-][N+]1=CC=CC=C1.[H]O[H]
Status: approved, chemically balanced.

Literature: PMID:19022254

These participants make up RHEA:25872: pyridine + H2O2 = pyridine N-oxide + H2O
